Pathway: Steroid hormone biosynthesis
Organism: Mesocricetus auratus (Golden hamster)

Class: Steroid hormone biosynthesis

Member: Cytochrome P450 11B1, mitochondrial, gene CYP11B1, UniProt P97720, EC 1.14.15.4
  a steroid + 2 reduced [adrenodoxin] + O2 + 2 H(+) => an 11beta-hydroxysteroid + 2 oxidized [adrenodoxin] + H2O [RHEA:15629]
  11-deoxycortisol + 2 reduced [adrenodoxin] + O2 + 2 H(+) => cortisol + 2 oxidized [adrenodoxin] + H2O [RHEA:46100]
  21-hydroxyprogesterone + 2 reduced [adrenodoxin] + O2 + 2 H(+) => corticosterone + 2 oxidized [adrenodoxin] + H2O [RHEA:46104]
  21-hydroxyprogesterone + 2 reduced [adrenodoxin] + O2 + 2 H(+) => 18-hydroxy-11-deoxycorticosterone + 2 oxidized [adrenodoxin] + H2O [RHEA:76151]
  21-hydroxyprogesterone + 2 reduced [adrenodoxin] + O2 + 2 H(+) => 19-hydroxy-11-deoxycorticosterone + 2 oxidized [adrenodoxin] + H2O [RHEA:76155]
  cortisol + 2 reduced [adrenodoxin] + O2 + 2 H(+) => 18-hydroxycortisol + 2 oxidized [adrenodoxin] + H2O [RHEA:76019]
  11-deoxycortisol + 2 reduced [adrenodoxin] + O2 + 2 H(+) => 18-hydroxy-11-deoxycortisol + 2 oxidized [adrenodoxin] + H2O [RHEA:76163]
  androst-4-ene-3,17-dione + 2 reduced [adrenodoxin] + O2 + 2 H(+) => 11beta-hydroxyandrost-4-ene-3,17-dione + 2 oxidized [adrenodoxin] + H2O [RHEA:84071]
  testosterone + 2 reduced [adrenodoxin] + O2 + 2 H(+) => 11beta,17beta-dihydroxyandrost-4-ene-3-one + 2 oxidized [adrenodoxin] + H2O [RHEA:86455]
  Cofactors: heme
  Location: Mitochondrion inner membrane; Peripheral membrane protein
  Function: A cytochrome P450 monooxygenase involved in the biosynthesis of adrenal corticoids (By similarity). Catalyzes a variety of reactions that are essential for many species, including detoxification, defense, and the formation of endogenous chemicals like steroid hormones (By similarity). Steroid 11beta, 18- and 19-hydroxylase with preferred regioselectivity at 11beta, then 18, and lastly 19. Catalyzes the hydroxylation of 11-deoxycortisol and 11-deoxycorticosterone (21-hydroxyprogesterone) at 11beta position, yielding cortisol or corticosterone, respectively, but cannot produce aldosterone (By similarity). Mechanistically, uses molecular oxygen inserting one oxygen atom into a substrate for hydroxylation and reducing the second into a water molecule. Two electrons are provided by NADPH via a two-protein mitochondrial transfer system comprising flavoprotein FDXR (adrenodoxin/ferredoxin reductase) and nonheme iron-sulfur protein FDX1 or FDX2 (adrenodoxin/ferredoxin). Due to its lack of 18-oxidation activity, it is incapable of generating aldosterone. Besides its role in the biosynthesis of mineralocorticoids and glucocorticoids, it can also participate in the androgen metabolic pathway, converting androst-4-ene-3,17-dione to 11beta-hydroxyandrost-4-ene-3,17-dione, and testosterone (17beta-hydroxy-4-androsten-3-one) to 11beta,17beta-dihydroxyandrost-4-ene-3-one (By similarity).
  Evidence for the pathway: by similarity
Member: Steroid 17-alpha-hydroxylase/17,20 lyase, gene CYP17A1, UniProt P70687, EC 1.14.14.19, 1.14.14.32
  a C21-steroid + reduced [NADPH--hemoprotein reductase] + O2 => a 17alpha-hydroxy-C21-steroid + oxidized [NADPH--hemoprotein reductase] + H2O + H(+) [RHEA:65760]
  progesterone + reduced [NADPH--hemoprotein reductase] + O2 => 17alpha-hydroxyprogesterone + oxidized [NADPH--hemoprotein reductase] + H2O + H(+) [RHEA:46308]
  pregnenolone + reduced [NADPH--hemoprotein reductase] + O2 => 17alpha-hydroxypregnenolone + oxidized [NADPH--hemoprotein reductase] + H2O + H(+) [RHEA:50236]
  17alpha-hydroxyprogesterone + reduced [NADPH--hemoprotein reductase] + O2 => androst-4-ene-3,17-dione + acetate + oxidized [NADPH--hemoprotein reductase] + H2O + 2 H(+) [RHEA:14753]
  17alpha-hydroxyprogesterone + reduced [NADPH--hemoprotein reductase] + O2 => 16alpha,17alpha-dihydroxyprogesterone + oxidized [NADPH--hemoprotein reductase] + H2O + H(+) [RHEA:53216]
  16alpha,17alpha-dihydroxyprogesterone + reduced [NADPH--hemoprotein reductase] + O2 => 6beta,16alpha,17alpha-trihydroxyprogesterone + oxidized [NADPH--hemoprotein reductase] + H2O + H(+) [RHEA:53220]
  17alpha-hydroxypregnenolone + reduced [NADPH--hemoprotein reductase] + O2 => 3beta-hydroxyandrost-5-en-17-one + acetate + oxidized [NADPH--hemoprotein reductase] + H2O + 2 H(+) [RHEA:50244]
  16alpha,17alpha-dihydroxypregnenolone + reduced [NADPH--hemoprotein reductase] + O2 => 3beta,16alpha-dihydroxy-androst-5-en-17-one + acetate + oxidized [NADPH--hemoprotein reductase] + H2O + 2 H(+) [RHEA:53224]
  3beta-hydroxyandrost-5-en-17-one + reduced [NADPH--hemoprotein reductase] + O2 => 3beta,16alpha-dihydroxy-androst-5-en-17-one + oxidized [NADPH--hemoprotein reductase] + H2O + H(+) [RHEA:47220]
  androst-4-ene-3,17-dione + reduced [NADPH--hemoprotein reductase] + O2 => 16alpha-hydroxyandrost-4-ene-3,17-dione + oxidized [NADPH--hemoprotein reductase] + H2O + H(+) [RHEA:53228]
  Cofactors: heme
  Regulation: Regulated predominantly by intracellular cAMP levels. The 17,20-lyase activity is stimulated by cytochrome b5, which acts as an allosteric effector increasing the Vmax of the lyase activity.
  Location: Endoplasmic reticulum membrane. Microsome membrane
  Function: A cytochrome P450 monooxygenase involved in corticoid and androgen biosynthesis. Catalyzes 17-alpha hydroxylation of C21 steroids, which is common for both pathways. A second oxidative step, required only for androgen synthesis, involves an acyl-carbon cleavage. The 17-alpha hydroxy intermediates, as part of adrenal glucocorticoids biosynthesis pathway, are precursors of cortisol. Hydroxylates steroid hormones, pregnenolone and progesterone to form 17-alpha hydroxy metabolites, followed by the cleavage of the C17-C20 bond to form C19 steroids, dehydroepiandrosterone (DHEA) and androstenedione. Has 16-alpha hydroxylase activity. Catalyzes 16-alpha hydroxylation of 17-alpha hydroxy pregnenolone, followed by the cleavage of the C17-C20 bond to form 16-alpha-hydroxy DHEA. Also 16-alpha hydroxylates androgens, relevant for estriol synthesis. Mechanistically, uses molecular oxygen inserting one oxygen atom into a substrate, and reducing the second into a water molecule, with two electrons provided by NADPH via cytochrome P450 reductase (CPR; NADPH-ferrihemoprotein reductase).
  Evidence for the pathway: by similarity
Member: Cytochrome P450 1A1, gene CYP1A1, UniProt Q00557, EC 1.14.14.1, 4.2.1.152
  an alcohol + oxidized [NADPH--hemoprotein reductase] + H2O + H(+) => an organic molecule + reduced [NADPH--hemoprotein reductase] + O2 [RHEA:17149]
  estrone + reduced [NADPH--hemoprotein reductase] + O2 => 2-hydroxyestrone + oxidized [NADPH--hemoprotein reductase] + H2O + H(+) [RHEA:47208]
  estrone + reduced [NADPH--hemoprotein reductase] + O2 => 4-hydroxyestrone + oxidized [NADPH--hemoprotein reductase] + H2O + H(+) [RHEA:47292]
  estrone + reduced [NADPH--hemoprotein reductase] + O2 => 6alpha-hydroxyestrone + oxidized [NADPH--hemoprotein reductase] + H2O + H(+) [RHEA:47308]
  estrone + reduced [NADPH--hemoprotein reductase] + O2 => 15alpha-hydroxyestrone + oxidized [NADPH--hemoprotein reductase] + H2O + H(+) [RHEA:47312]
  estrone + reduced [NADPH--hemoprotein reductase] + O2 => 16alpha-hydroxyestrone + oxidized [NADPH--hemoprotein reductase] + H2O + H(+) [RHEA:47204]
  17beta-estradiol + reduced [NADPH--hemoprotein reductase] + O2 => 2-hydroxy-17beta-estradiol + oxidized [NADPH--hemoprotein reductase] + H2O + H(+) [RHEA:47212]
  17beta-estradiol + reduced [NADPH--hemoprotein reductase] + O2 => 4-hydroxy-17beta-estradiol + oxidized [NADPH--hemoprotein reductase] + H2O + H(+) [RHEA:47280]
  17beta-estradiol + reduced [NADPH--hemoprotein reductase] + O2 => 6alpha-hydroxy-17beta-estradiol + oxidized [NADPH--hemoprotein reductase] + H2O + H(+) [RHEA:47284]
  17beta-estradiol + reduced [NADPH--hemoprotein reductase] + O2 => 7alpha-hydroxy-17beta-estradiol + oxidized [NADPH--hemoprotein reductase] + H2O + H(+) [RHEA:47288]
  17beta-estradiol + reduced [NADPH--hemoprotein reductase] + O2 => 15alpha-hydroxy-17beta-estradiol + oxidized [NADPH--hemoprotein reductase] + H2O + H(+) [RHEA:47276]
  (5Z,8Z,11Z)-eicosatrienoate + reduced [NADPH--hemoprotein reductase] + O2 => 19-hydroxy-(5Z,8Z,11Z)-eicosatrienoate + oxidized [NADPH--hemoprotein reductase] + H2O + H(+) [RHEA:50076]
  (5Z,8Z,11Z,14Z)-eicosatetraenoate + reduced [NADPH--hemoprotein reductase] + O2 => 16-hydroxy-(5Z,8Z,11Z,14Z)-eicosatetraenoate + oxidized [NADPH--hemoprotein reductase] + H2O + H(+) [RHEA:49972]
  (5Z,8Z,11Z,14Z)-eicosatetraenoate + reduced [NADPH--hemoprotein reductase] + O2 => 17-hydroxy-(5Z,8Z,11Z,14Z)-eicosatetraenoate + oxidized [NADPH--hemoprotein reductase] + H2O + H(+) [RHEA:49968]
  (5Z,8Z,11Z,14Z)-eicosatetraenoate + reduced [NADPH--hemoprotein reductase] + O2 => 18-hydroxy-(5Z,8Z,11Z,14Z)-eicosatetraenoate + oxidized [NADPH--hemoprotein reductase] + H2O + H(+) [RHEA:39811]
  (5Z,8Z,11Z,14Z)-eicosatetraenoate + reduced [NADPH--hemoprotein reductase] + O2 => 19-hydroxy-(5Z,8Z,11Z,14Z)-eicosatetraenoate + oxidized [NADPH--hemoprotein reductase] + H2O + H(+) [RHEA:39759]
  (5Z,8Z,11Z,14Z,17Z)-eicosapentaenoate + reduced [NADPH--hemoprotein reductase] + O2 => 19-hydroxy-(5Z,8Z,11Z,14Z,17Z)-eicosapentaenoate + oxidized [NADPH--hemoprotein reductase] + H2O + H(+) [RHEA:39787]
  (5Z,8Z,11Z,14Z)-eicosatetraenoate + reduced [NADPH--hemoprotein reductase] + O2 => (8R,9S)-epoxy-(5Z,11Z,14Z)-eicosatrienoate + oxidized [NADPH--hemoprotein reductase] + H2O + H(+) [RHEA:49884]
  (5Z,8Z,11Z,14Z)-eicosatetraenoate + reduced [NADPH--hemoprotein reductase] + O2 => (11R,12S)-epoxy-(5Z,8Z,14Z)-eicosatrienoate + oxidized [NADPH--hemoprotein reductase] + H2O + H(+) [RHEA:49880]
  (5Z,8Z,11Z,14Z)-eicosatetraenoate + reduced [NADPH--hemoprotein reductase] + O2 => (14S,15R)-epoxy-(5Z,8Z,11Z)-eicosatrienoate + oxidized [NADPH--hemoprotein reductase] + H2O + H(+) [RHEA:49856]
  (5Z,8Z,11Z,14Z)-eicosatetraenoate + reduced [NADPH--hemoprotein reductase] + O2 => (14R,15S)-epoxy-(5Z,8Z,11Z)-eicosatrienoate + oxidized [NADPH--hemoprotein reductase] + H2O + H(+) [RHEA:49860]
  (5Z,8Z,11Z,14Z,17Z)-eicosapentaenoate + reduced [NADPH--hemoprotein reductase] + O2 => (17R,18S)-epoxy-(5Z,8Z,11Z,14Z)-eicosatetraenoate + oxidized [NADPH--hemoprotein reductase] + H2O + H(+) [RHEA:39779]
  (4Z,7Z,10Z,13Z,16Z,19Z)-docosahexaenoate + reduced [NADPH--hemoprotein reductase] + O2 => (19S,20R)-epoxy-(4Z,7Z,10Z,13Z,16Z)-docosapentaenoate + oxidized [NADPH--hemoprotein reductase] + H2O + H(+) [RHEA:52124]
  (4Z,7Z,10Z,13Z,16Z,19Z)-docosahexaenoate + reduced [NADPH--hemoprotein reductase] + O2 => (19R,20S)-epoxy-(4Z,7Z,10Z,13Z,16Z)-docosapentaenoate + oxidized [NADPH--hemoprotein reductase] + H2O + H(+) [RHEA:52120]
  all-trans-retinol + reduced [NADPH--hemoprotein reductase] + O2 => all-trans-retinal + oxidized [NADPH--hemoprotein reductase] + 2 H2O + H(+) [RHEA:42092]
  all-trans-retinal + reduced [NADPH--hemoprotein reductase] + O2 => all-trans-retinoate + oxidized [NADPH--hemoprotein reductase] + H2O + 2 H(+) [RHEA:42088]
  (13S)-hydroperoxy-(9Z,11E)-octadecadienoate => 13-oxo-(9Z,11E)-octadecadienoate + H2O [RHEA:48716]
  (12S)-hydroperoxy-(5Z,8Z,10E,14Z)-eicosatetraenoate => 12-oxo-(5Z,8Z,10E,14Z)-eicosatetraenoate + H2O [RHEA:37947]
  (15S)-hydroperoxy-(5Z,8Z,11Z,13E)-eicosatetraenoate => 15-oxo-(5Z,8Z,11Z,13E)-eicosatetraenoate + H2O [RHEA:48636]
  (5S)-hydroperoxy-(6E,8Z,11Z,14Z)-eicosatetraenoate => 5-oxo-(6E,8Z,11Z,14Z)-eicosatetraenoate + H2O [RHEA:48632]
  Cofactors: heme
  Location: Endoplasmic reticulum membrane; Peripheral membrane protein. Mitochondrion inner membrane; Peripheral membrane protein. Microsome membrane; Peripheral membrane protein. Cytoplasm
  Evidence for the pathway: by similarity
Member: 3 beta-hydroxysteroid dehydrogenase/Delta 5-->4-isomerase type 1, gene HSD3B1, UniProt Q60555, EC 1.1.1.145, 1.1.1.270, 1.1.1.210, 5.3.3.1
  a 3beta-hydroxy-Delta(5)-steroid + NAD(+) = a 3-oxo-Delta(5)-steroid + NADH + H(+) [RHEA:24076]
  pregnenolone + NAD(+) = pregn-5-ene-3,20-dione + NADH + H(+) [RHEA:43924]
  3beta-hydroxyandrost-5-en-17-one + NAD(+) = androst-5-ene-3,17-dione + NADH + H(+) [RHEA:43932]
  androst-5-en-3beta,17beta-diol + NAD(+) = 17beta-hydroxy-androst-5-en-3-one + NADH + H(+) [RHEA:56932]
  a 3beta-hydroxysteroid + NADP(+) = a 3-oxosteroid + NADPH + H(+) [RHEA:34787]
  5alpha-androstane-3beta,17beta-diol + NADP(+) = 17beta-hydroxy-5alpha-androstan-3-one + NADPH + H(+) [RHEA:16297]
  3beta-hydroxy-5alpha-androstan-17-one + NADP(+) = 5alpha-androstan-3,17-dione + NADPH + H(+) [RHEA:56916]
  a 3-oxo-Delta(5)-steroid = a 3-oxo-Delta(4)-steroid [RHEA:14709]
  pregn-5-ene-3,20-dione = progesterone [RHEA:43928]
  androst-5-ene-3,17-dione = androst-4-ene-3,17-dione [RHEA:43936]
  17beta-hydroxy-androst-5-en-3-one = testosterone [RHEA:56936]
  5alpha-androstane-3beta,17beta-diol + NAD(+) = 17beta-hydroxy-5alpha-androstan-3-one + NADH + H(+) [RHEA:42184]
  Location: Endoplasmic reticulum membrane; Single-pass membrane protein. Mitochondrion membrane; Single-pass membrane protein
  Evidence for the pathway: by similarity
